A KEGG ortholog group

## Diseases
  Congenital myopathy (H01810)

## Functional classification
  KEGG Orthology (KO) > Brite Hierarchies > Protein families: genetic information processing > Membrane trafficking
  Membrane trafficking > Endocytosis > Bin/Amphiphysin/Rvs (BAR) family proteins > F-BAR proteins

The ortholog described above: protein kinase C and casein kinase substrate in neurons protein
KEGG ortholog K20123
Symbol: PACSIN

## Genes in model organisms
  Homo sapiens (human): PACSIN2, PACSIN3, PACSIN1
  Mus musculus (house mouse): Pacsin1, Pacsin2, Pacsin3
  Drosophila melanogaster (fruit fly): Synd
  Caenorhabditis elegans (nematode): sdpn-1
  Rattus norvegicus (rat): Pacsin2, Pacsin1, Pacsin3
  Danio rerio (zebrafish): pacsin3, pacsin2, zgc:91999, pacsin1a, si:ch211-51c14.1, pacsin1b

## References
  Wang Q et al. Molecular mechanism of membrane constriction and tubulation mediated by the F-BAR protein Pacsin/Syndapin. Proc Natl Acad Sci U S A 106:12700-5 (2009) doi:10.1073/pnas.0902974106
  Bai X et al. Rigidity of wedge loop in PACSIN 3 protein is a key factor in dictating diameters of tubules. J Biol Chem 287:22387-96 (2012) doi:10.1074/jbc.M112.358960
